Pathway: fatty acid biosynthesis
Organism: Hyphomonas neptunium (strain ATCC 15444)

Class: Lipid metabolism

Member: Acyl carrier protein, gene acpP (HNE_2157), UniProt Q0C089
  Location: Cytoplasm
  Function: Carrier of the growing fatty acid chain in fatty acid biosynthesis.
  Evidence for the pathway: by sequence model
Member: 3-hydroxydecanoyl-[acyl-carrier-protein] dehydratase, gene fabA (HNE_3435), UniProt Q0BWN5, EC 4.2.1.59, 5.3.3.14
  a (3R)-hydroxyacyl-[ACP] = a (2E)-enoyl-[ACP] + H2O [RHEA:13097]
  (3R)-hydroxydecanoyl-[ACP] = (2E)-decenoyl-[ACP] + H2O [RHEA:41860]
  (2E)-decenoyl-[ACP] = (3Z)-decenoyl-[ACP] [RHEA:23568]
  Location: Cytoplasm
  Evidence for the pathway: by sequence model
Member: Beta-ketoacyl-[acyl-carrier-protein] synthase III, gene fabH (HNE_1162), UniProt Q0C312, EC 2.3.1.180
  malonyl-[ACP] + acetyl-CoA + H(+) = 3-oxobutanoyl-[ACP] + CO2 + CoA [RHEA:12080]
  Location: Cytoplasm
  Function: Catalyzes the condensation reaction of fatty acid synthesis by the addition to an acyl acceptor of two carbons from malonyl-ACP. Catalyzes the first condensation reaction which initiates fatty acid synthesis and may therefore play a role in governing the total rate of fatty acid production. Possesses both acetoacetyl-ACP synthase and acetyl transacylase activities. Its substrate specificity determines the biosynthesis of branched-chain and/or straight-chain of fatty acids.
  Evidence for the pathway: by sequence model
